Pathway figure: APC/C inhibition is regulated by signalling within the cytoplasm (a) and at the kinetochore (b)
Paper: Spindle checkpoint silencing: ensuring rapid and concerted anaphase onset. Kevin G Hardwick, et al. F1000 Biol Rep. 2010;2:55. PMC2990540, F1
Candidate Homo sapiens genes, from OCR of the figure and alias matching: CDC20, UBE2S, MCC, KNL1

Caption: (a) The inhibition of the anaphase-promoting complex/cyclosome (APC/C) occurs primarily in the cytoplasm through the generation and amplification of kinetochore-generated signals that are balanced by the dissociation of inhibitory complexes. Checkpoint kinases (e.g., Mps1 and AurB) are thought to act on this dissociation pathway to stabilize the inhibited form of the APC/C. (b) These same kinases act at the kinetochore to activate and maintain the checkpoint through the regulation of the local generation of the wait signal. This activity keeps checkpoint generators such as the Mad1/Mad2 and the Spindly/RZZ/dynein complexes localized to kinetochores through the action of kinases on scaffolds such as kinetochore-null 1 (KNL1) and checkpoint activators such as dynein. AurB, Aurora B kinase; Mad, mitotic arrest defective; MCC, mitotic checkpoint complex; Mps1, monopolar spindle 1; RZZ, rough deal, zeste white 10, zwilch.
